Reaction: Acetyl-CoA + Histone <-> Coenzyme A + Acetylhistone (SABIO-RK)
MetaNetX Reaction: MNXR132700

Saccharomyces cerevisiae: histone acetyltransferase (EC 2.3.1.48), GCN5 (Q03330). Source: Kinetic Mechanism of Histone Acetyltransferase GCN5 from Yeast (PMID 10811654).
  Acetyl-CoA + Histone => Coenzyme A + Acetylhistone; rate law Sequential Bi Bi; recombinant; pH 7.5, 25 °C; concentration(Acetyl-CoA) 1.1e-06 to 3.4e-05 M, concentration(Histone) 2.5e-05 to 0.00073 M, kcat/Km(Acetyl-CoA) 6.8e-05 M^-1 s^-1, Km(Acetyl-CoA) 2.5e-06 M, Km(Histone) 0.00049 ± 8e-05 M, kcat 1.7 ± 0.12 s^-1, kcat/Km(Histone) 3.5e-05 M^-1 s^-1, concentration(unknown compound) 7e-08 M
  Acetyl-CoA + Histone => Acetylhistone + Coenzyme A; rate law Competitive inhibition; recombinant; pH 7.5, 25 °C; concentration(Histone) 0.0001 M, Ki(Coenzyme A) 6.7e-06 M, concentration(unknown compound) 7.5e-08 M, kcat 1.7 ± 0.12 s^-1, concentration(Acetyl-CoA) 5e-06 to 0.0001 M, Km(Acetyl-CoA) 0.0045 M, concentration(Coenzyme A) 0 to 0.0005 M
  Acetyl-CoA + Histone => Coenzyme A + Acetylhistone; inhibited by desulfo-CoA; rate law Competitive inhibition; recombinant; pH 7.5, 25 °C; Km(Acetyl-CoA) 2.5e-06 M, Ki(desulfo-CoA) 3.3e-05 M, kcat 1.7 ± 0.12 s^-1, concentration(unknown compound) 7.5e-08 M, concentration(Acetyl-CoA) 1e-05 to 0.0001 M, concentration(Histone) 0.0001 M, concentration(desulfo-CoA) 0 to 0.0005 M
  Coenzyme A + Acetylhistone => Histone + Acetyl-CoA; recombinant; pH 7.5, 25 °C; kcat 2e-05 ± 0.12 s^-1, concentration(Coenzyme A) 0.001 M, concentration(Acetylhistone) 0.001 M
  Histone + Acetyl-CoA => Acetylhistone + Coenzyme A; rate law Noncompetitive inhibition; recombinant; pH 7.5, 25 °C; Ki(Acetylhistone) 0.0022 ± 0.0004 M, concentration(Acetylhistone) 0 to 0.002 M, concentration(Histone) 0.000233 M, Km(Acetyl-CoA) 2.5e-06 M, concentration(Acetyl-CoA) 2e-06 to 2e-05 M, concentration(unknown compound) 7e-08 M, kcat 1.7 ± 0.12 s^-1, Ki(Acetylhistone) 0.0019 ± 0.00015 M
  Acetyl-CoA + Histone => Acetylhistone + Coenzyme A; rate law Noncompetitive inhibition; recombinant; pH 7.5, 25 °C; concentration(Acetyl-CoA) 6.5e-05 M, Ki(Acetylhistone) 0.0021 ± 0.0009 M, concentration(unknown compound) 7e-08 M, kcat 1.7 ± 0.12 s^-1, Ki(Acetylhistone) 0.0025 M, concentration(Acetylhistone) 0 to 0.002 M, concentration(Histone) 2.5e-05 to 0.00025 M, Km(Histone) 0.00049 ± 8e-05 M